LINC02267 (Homo sapiens): relations recorded in Comparative Toxicogenomics Database

LINC02267 is affected by aflatoxin B1 [PMID 30157460]; benzo[a]pyrene [PMID 30157460].